Reaction: H(+) [side 1] + ADP [side 1] + 1-Tridecanoylglycerophosphoethanolamine (C13:0 Pe) [side 2] + phosphate [side 1] = ATP [side 1] + 1-Tridecanoylglycerophosphoethanolamine (C13:0 Pe) [side 1] + H2O [side 1]
Mass and charge balanced. Transport between compartments.

The same reaction in each source database:
- BiGG: ADP C10H12N5O10P2 [cytosol] + H+ [cytosol] + Phosphate [cytosol] + 1-Tridecanoylglycerophosphoethanolamine (C13:0 Pe) [extracellular] = ATP C10H12N5O13P3 [cytosol] + H2O H2O [cytosol] + 1-Tridecanoylglycerophosphoethanolamine (C13:0 Pe) [cytosol]
- VMH: Water [cytosol] + ATP [cytosol] + 1-Tridecanoylglycerophosphoethanolamine (C13:0 Pe) [cytosol] => h [cytosol] + ADP [cytosol] + hydrogenphosphate [cytosol] + 1-Tridecanoylglycerophosphoethanolamine (C13:0 Pe) [extracellular]

Names: Transport of 1-Tridecanoylglycerophosphoethanolamine (C13:0 Pe)

Source identifiers: BiGG Pe13_HSABCt, VMH Pe13_HSABCt
MetaNetX MNXR162430
